Pathway figure: Activation of the Hippo Pathway in Rana sylvatica: Yapping Stops in Response to Anoxia
Paper: Activation of the Hippo Pathway in Rana sylvatica: Yapping Stops in Response to Anoxia. Aakriti Gupta, et al. Life (Basel). 2021 Dec;11(12):1422. PMC8708225, F1
Possible Homo sapiens genes, matched automatically to the figure's text: MST1, SOX2, LATS1, LATS2

Caption: Schematic representation of the Hippo pathway. Upon encountering stress, the pathway gets activated and initiates a series of phosphorylation, where MST1/2 interacts with SAV to phosphorylate LATS1/2 that further phosphorylates YAP. Depending on the site of phosphorylation, either p-YAP interacts with 14-3-3 to sequester in cytoplasm or attach to proteosome to degrade via ubiquitination. Unphosphorylated YAP/TAZ translocates to the nucleus and forms complex with TEAD. The YAP/TAZ/TEAD complex binds to promoter region of DNA to initiate gene transcription and activation. MST: mammalian Ste20-like kinases ½, SAV: salvador 1, LATS1/2: large tumor suppressor 1 and 2 kinases, MOB: Mps one Binder, YAP: Yes-associated protein, TAZ: transcriptional coactivator with PDZ-binding motif, TEAD: TEA domain family member, OCT4: Octamer-binding transcription factor 4, and SOX2: SRY (sex determining region Y)-box 2. Credit “Created with BioRender.com” accessed on 14 October 2021.
